Target: DIABLO
Organism: Homo sapiens
Identifier: Q9NR28
Protein name: Diablo IAP-binding mitochondrial protein

Regulation collected from pathway and interaction resources:
XIAP (E3 ubiquitin-protein ligase XIAP) inhibits DIABLO [BioGRID, Cui2007, DIP, DOMINO, HINT, HPRD, InnateDB, IntAct, Lit-BM-17, Macrophage, SIGNOR, SPIKE, Wang; PMID 12511567, 15178455, 17724022, 22465666, 31699976, 32447208, 11140638, 19667203, 10929712, 11140637, 11157976, 11242052, 11257230, 11257231, 11604410, 11606597, 11801603, 11927604, 12181739, 12525502, 12660240, 12865429, 14512414, 14523016, 15078891, 15200957, 15300255, 16282325, 17179183, 17686459, 21185211, 23251006, 25801170, 27927753, 33961781, 34247143, 36243803, 12121969, 15749826, 11602612, 12218061, 15280366, 15507451, 15541727, 15650747, 15781261, 19506082, 20957035, 23818254, 25246529, 27476169, 10972280, 16189514]
BIRC2 (Baculoviral IAP repeat-containing protein 2) inhibits DIABLO [Cui2007, HINT, HPRD, InnateDB, IntAct, Lit-BM-17, NetPath, SIGNOR, SPIKE, Wang; PMID 10929712, 12525502, 14960576, 16282325, 19153467, 25065467, 30359437, 33961781, 35027744, 11606597, 12218061, 12865429, 19506082, 20957035, 25246529, 27476169, 18485876, 17145710]
BIRC7 (Baculoviral IAP repeat-containing protein 7) inhibits DIABLO [BioGRID, HINT, HPRD, IntAct, Lit-BM-17, SIGNOR, SPIKE; PMID 26412467, 11801603, 12620238, 12846571, 15485396, 16729033, 22902369, 33961781, 26186194, 19284370, 17145710]
BIRC3 (Baculoviral IAP repeat-containing protein 3) inhibits DIABLO [Cui2007, HINT, HPRD, InnateDB, IntAct, NetPath, SIGNOR, SPIKE, Wang; PMID 10929712, 12525502, 14960576, 16282325, 25065467, 33961781, 11606597, 18485876, 17145710]
BIRC5 (Baculoviral IAP repeat-containing protein 5) inhibits DIABLO [CA1, Cui2007, HINT, HPRD, InnateDB, Lit-BM-17, SIGNOR, SPIKE, Wang; PMID 12660240, 14699067, 21536684, 22244766, 23251006, 16540654, 15541727, 17546047, 16189514]
BIRC6 (Dual E2 ubiquitin-conjugating enzyme/E3 ubiquitin-protein ligase BIRC6) inhibits DIABLO [ACSN, BioGRID, CA1, Cui2007, HINT, HPRD, InnateDB, SPIKE, Wang; PMID 15300255, 22788920, 15200957, 15507451, 33961781, 36758104, 36758105, 36758106]
BAK1 (Bcl-2 homologous antagonist/killer) activates DIABLO [Cui2007, Macrophage, SIGNOR, SPIKE, Wang; PMID 12670926, 12941691, 14585074, 12232790]
BAX (Apoptosis regulator BAX) activates DIABLO [Cui2007, Macrophage, SIGNOR, SPIKE, Wang; PMID 11782443, 12670894, 14585074, 12232790]
BID (BH3-interacting domain death agonist) activates DIABLO [Macrophage, SPIKE; PMID 11741882, 11859412, 15725726]
AREL1 (Apoptosis-resistant E3 ubiquitin protein ligase 1) inhibits DIABLO [SIGNOR; PMID 23479728, 31732561]
AKT1 (RAC-alpha serine/threonine-protein kinase) acts on DIABLO [PhosphoSite, iPTMnet; PMID 24038446]
CASP2 (Caspase-2) activates DIABLO [SPIKE; PMID 11832478]
MAPK10 (Mitogen-activated protein kinase 10) inhibits DIABLO [InnateDB, SIGNOR; PMID 17686459]
MAPK8 (Mitogen-activated protein kinase 8) acts on DIABLO [PhosphoSite, RLIMS-P, iPTMnet; PMID 25310587]
Signalling regulators without a cited paper, each activates DIABLO: CYCS [Cui2007, Wang]
E2F1 (Transcription factor E2F1) induces transcription of DIABLO [ExTRI, NTNU.Curated, TFactS, DoRothEA confidence D; PMID 16617145, 18660514]
PAWR (PRKC apoptosis WT1 regulator protein) induces transcription of DIABLO [TFactS; PMID 18660514]
Small molecules without a cited paper, each acts on DIABLO: 20279 [CancerDrugsDB]
T-ALL-R-lncR1 acts on DIABLO [ncRDeathDB; PMID 23906015]
Phosphorylation at Ser6 by MAPK8 [PhosphoSite, RLIMS-P; PMID 25310587]
Phosphorylation at Ser9 by MAPK8 [PhosphoSite]
Ubiquitination at Lys62 by AREL1 [SIGNOR; PMID 31732561]
Phosphorylation at Ser67 by AKT1 [PhosphoSite]
Ubiquitination at Lys191 by AREL1 [SIGNOR; PMID 31732561]
Binding partners, no direction known: AGTRAP [HINT, HuRI, IntAct; PMID 26871637, 32296183]; ARL6IP1 [HINT, HuRI, IntAct; PMID 26871637, 25416956, 32296183]; BIRC8 [BioGRID, HINT, Lit-BM-17; PMID 15485395, 33961781, 26186194]; DIABLO [HINT, HPRD, Lit-BM-17, NetPath; PMID 10972280, 11140638, 25650938, 31732561, 34247143, 36758104, 36758105, 36758106, 36949045, 20957035, 18485876]; HTRA2 [HPRD, Lit-BM-17, SPIKE; PMID 11604410, 11606597, 16713569]; LTBR [HINT, HPRD, InnateDB; PMID 12571250, 33961781]; MTFR1 [HINT, HuRI, IntAct; PMID 33961781, 32296183]; RIPK1 [Cui2007, Wang]; TRADD [Cui2007, Wang]; TRAF2 [Cui2007, HINT, InnateDB, Wang; PMID 20562859, 33961781, 21903422]

Intercellular roles and location: intracellular, transmembrane
SIGNOR pathways: Death Receptor Signaling
NetPath pathways: Tumor necrosis factor (TNF) alpha